TRNA modification in Thermus thermophilus (strain ATCC BAA-163 / DSM 7039 / HB27)

Class: tRNA modification

Member: tRNA-5-methyluridine(54) 2-sulfurtransferase, gene ttuA (TT_C0106), UniProt Q72LF3, EC 2.8.1.15
  [TtuB sulfur-carrier protein]-C-terminal-Gly-aminoethanethioate + 5-methyluridine(54) in tRNA + ATP + H2O = [TtuB sulfur-carrier protein]-C-terminal Gly-Gly + 5-methyl-2-thiouridine(54) in tRNA + AMP + diphosphate + H(+) [RHEA:52720] PMID:28439027, PMID:16547008
  Cofactors: [4Fe-4S] cluster, Mg(2+)
  Regulation: Enzymatic activity may be regulated by TtuB conjugation.
  Function: Catalyzes the ATP-dependent 2-thiolation of 5-methyluridine residue at position 54 in the T loop of tRNAs, leading to 5-methyl-2-thiouridine (m(5)s(2)U or s(2)T) (PubMed:16547008, PubMed:28439027). This modification allows thermal stabilization of tRNAs in thermophilic microorganisms, and is required for cell growth at high temperatures (PubMed:16547008). TtuA transfers the S atom from the thiocarboxylated C-terminus of TtuB to tRNA (PubMed:28439027).
  Evidence for the pathway: experimental (PMID:16547008)
Member: Sulfur carrier protein TtuB, gene ttuB (TT_C0105), UniProt Q72LF4
  Function: Required for the 2-thiolation of 5-methyluridine residue at position 54 in the T loop of tRNAs, leading to 5-methyl-2-thiouridine (m(5)s(2)U or s(2)T) (PubMed:16547008, PubMed:28439027). This modification allows thermal stabilization of tRNAs in thermophilic microorganisms, and is essential for cell growth at high temperatures (PubMed:16547008). Thiocarboxylated TtuB functions as the sulfur donor in the sulfurtransferase reaction catalyzed by TtuA (PubMed:19037260, PubMed:28439027). TtuB also functions as a protein modifier covalently attached to lysine residues of the target proteins TtuA and TtuC (PubMed:22467871). TtuB conjugation might play a regulatory role to ensure appropriate sulfur transfer in cells (PubMed:22467871).
  Evidence for the pathway: experimental (PMID:16547008)
Member: Sulfur carrier protein adenylyltransferase, gene ttuC (TT_C0979), UniProt Q72J02, EC 2.7.7.80, 2.7.7.73, 2.7.7.-
  [molybdopterin-synthase sulfur-carrier protein]-C-terminal Gly-Gly + ATP + H(+) = [molybdopterin-synthase sulfur-carrier protein]-C-terminal Gly-Gly-AMP + diphosphate [RHEA:43616] PMID:19037260
  [ThiS sulfur-carrier protein]-C-terminal Gly-Gly + ATP + H(+) = [ThiS sulfur-carrier protein]-C-terminal Gly-Gly-AMP + diphosphate [RHEA:43344] PMID:19037260
  [TtuB sulfur-carrier protein]-C-terminal Gly-Gly + ATP + H(+) = [TtuB sulfur-carrier protein]-C-terminal Gly-Gly-AMP + diphosphate [RHEA:55168] PMID:19037260
  Cofactors: Zn(2+)
  Regulation: Enzymatic activity may be regulated by TtuB conjugation.
  Evidence for the pathway: experimental (PMID:19037260)
Member: Sulfur carrier protein TtuD, gene ttuD (TT_C0666), UniProt Q72JV2
  Function: Required for the efficient 2-thiolation of 5-methyluridine residue at position 54 in the T loop of tRNAs, leading to 5-methyl-2-thiouridine (m(5)s(2)U or s(2)T). TtuD is a sulfur carrier protein that has a role to direct sulfur flow from cysteine desulfurases to m(5)s(2)U synthesis in vivo. It enhances the cysteine desulfurase activity of IscS and SufS, as well as the formation of thiocarboxylated TtuB (TtuB-COSH) in the presence of these desulfurases.
  Evidence for the pathway: experimental (PMID:27878988)
